ykoK regulon
Lactobacillus johnsonii NCC 533, RegPrecise 3

Biological process: Magnesium homeostasis
Effector: Magnesium ion, (Mg2+)
Regulator family: RF00380
Regulog: ykoK - Lactobacillaceae
Regulator type: RNA regulatory element
Size: 2 genes in 2 operons
Method: comparative genomics reconstruction; positions are relative to the first gene's start codon

Regulated operons:
- mgtB. Element: AAATAAACTGTTAGG... at -183 (score 134.1). Genes: mgtB (LJ1155): Mg(2+) transport ATPase, P-type 2.
- mgtB. Element: AAATAAACTGTTAGG... at -241 (score 127.3). Genes: mgtB (LJ0201): Mg(2+) transport ATPase, P-type 2.
